Phenylalanine and Tyrosine metabolism

Organism: Plasmodium falciparum 3D7
Source: Malaria Parasite Metabolic Pathways (MPMP)

Category: Biochemistry > Amino acid metabolism

Proteins in the map:
- Aspartate transaminase (EC 2.6.1.1): PF3D7_0204500 (aspartate transaminase)
- Phenylalanine-tRNA ligase (EC 6.1.1.20): PF3D7_1104000 (phenylalanine--tRNA ligase beta subunit); PF3D7_1232000 (phenylalanine--tRNA ligase)
- phenylalanyl-tRNA synthetase alpha subunit (EC 6.1.1.20): PF3D7_0109800
- Phenylpyruvate tautomerase (EC 5.3.2.1): PF3D7_1229400 (macrophage migration inhibitory factor)
- Tyrosine-tRNA ligase (EC 6.1.1.1): PF3D7_0807900 (tyrosine--tRNA ligase); PF3D7_1117500 (tyrosine--tRNA ligase)
